Organism: Homo sapiens

Steps, following the curated links (steps without a link are placed after those that make their inputs):

(1) Decanoyl-CoA+FAD => trans-Dec-2-enoyl-CoA+FADH2
ACADM in the mitochondrial matrix dehydrogenates decanoyl-CoA to form trans-dec-2-enoyl-CoA. (Krane & Beinert 1956; Finocchiaro et al. 1987).
FAD + DEC-CoA + H+ → tdec2-CoA + FADH2
Compartment: mitochondrial matrix
Catalysed by: ACADM tetramer, acyl-CoA dehydrogenase activity (EC 1.3.99.3)
Where:
  DEC-CoA = decanoyl-CoA(4-)
  tdec2-CoA = trans-dec-2-enoyl-CoA(4-)
  ACADM tetramer = complex of 4 ACADM
Evidence (PubMed): 3597357, 13295225
Follows, from another pathway: 3-oxododecanoyl-CoA + CoA => decanoyl-CoA + acetyl-CoA
Next: step 2
Leads on, in another pathway, to: Reducing equivalents from beta-oxidation of fatty acids transfer to ETF

(2) (2E)-decenoyl-CoA + H2O => (3S)-hydroxydecanoyl-CoA
ECHS1 in the mitochondrial matrix hydrates trans-dec-2-enoyl-CoA to form (S)-3-hydroxydecanoyl-CoA (Stern & Del Campillo 1956).
H2O + tdec2-CoA → (S)-Hydroxydecanoyl-CoA
Compartment: mitochondrial matrix
Catalysed by: ECHS1 hexamer, enoyl-CoA hydratase activity (active unit: ECHS1) (EC 4.2.1.17)
Where:
  (S)-Hydroxydecanoyl-CoA = (S)-3-hydroxydecanoyl-CoA(4-)
  ECHS1 hexamer = complex of 6 ECHS1
Evidence (PubMed): 13295248
Follows, from another pathway: 3E)-decenoyl-CoA => (2E)-decenoyl-CoA
Next: step 3

(3) (S)-Hydroxydecanoyl-CoA+NAD => 3-Oxodecanoyl-CoA+NADH+H
HADH in the mitochondrial matrix dehydrogenates (S)-3-hydroxydecanoyl-CoA to form 3-oxodecanoyl-CoA (Vredendaal et al. 1996).
NAD + (S)-Hydroxydecanoyl-CoA → 3-Oxodecanoyl-CoA + NADH + H+
Compartment: mitochondrial matrix
Catalysed by: HADH dimer, (3S)-3-hydroxyacyl-CoA dehydrogenase (NAD+) activity (EC 1.1.1.35)
Where:
  HADH dimer = complex of 2 HADH
Evidence (PubMed): 8687463
Next: step 4
Leads on, in another pathway, to: NADH enters the respiratory chain at Complex I

(4) 3-oxodecanoyl-CoA + CoA => octanoyl-CoA + acetyl-CoA
Trifunctional protein in the mitochondrial matrix converts 3-oxodecanoyl-CoA to octanoyl-CoA plus acetyl-CoA (Carpenter et al. 1992).
3-Oxodecanoyl-CoA + CoA → Ac-CoA + Octanoyl-CoA
Compartment: mitochondrial matrix
Catalysed by: Trifunctional Protein, acetyl-CoA C-acyltransferase activity (EC 2.3.1.16)
Where:
  CoA = coenzyme A(4-)
  Ac-CoA = acetyl-CoA(4-)
  Trifunctional Protein = complex of 2 HADHA, 2 HADHB
Evidence (PubMed): 1550553
Leads on, in another pathway, to: Octanoyl-CoA+FAD => trans-Oct-2-enoyl-CoA+FADH2

(5) MECR dimer reduces tdec2-CoA to DEC-CoA
Mitochondrial trans-2-enoyl-CoA reductase (MECR aka NBRF1) is a dimeric oxidoreductase with a preference for short and medium chain trans fatty acyl-CoA substrates and may play a role in mitochondrial fatty acid synthesis (Chen et al. 2008). MECR is able to reduce trans acyl-CoA substrates of chain length C6 to C16 in an NADPH-dependent manner (Miinalainen et al. 2003). A representative reaction described here is the reduction of trans-dec-2-enoyl-CoA (tdec2-CoA) to decanoyl-CoA (DEC-CoA).
NADPH + tdec2-CoA + H+ → NADP+ + DEC-CoA
Compartment: mitochondrial matrix
Catalysed by: MECR dimer, trans-2-enoyl-CoA reductase (NADPH) activity (EC 1.3.1.38)
Where:
  MECR dimer = complex of 2 MECR
Evidence (PubMed): 12654921, 18479707
Follows, from another pathway: 3E)-decenoyl-CoA => (2E)-decenoyl-CoA

Participating genes (6): ACADM, ECHS1, HADH, HADHA, HADHB, MECR

Pathway: Beta oxidation of decanoyl-CoA to octanoyl-CoA-CoA
Reactome R-HSA-77346; GO: fatty acid beta-oxidation (GO:0006635)

Parent pathway: mitochondrial fatty acid beta-oxidation of saturated fatty acids

The fourth pass through the beta-oxidation spiral picks up where the last left off with the saturated fatty acid decanoyl-CoA and produces octanoyl-CoA. Four enzymatic steps are required starting with MCAD CoA dehydrogenase (Medium Chain) activity, followed by the enoyl-CoA hydratase activity of crotonase, the 3-hydroxyacyl-CoA dehydrogenase activity of the short chain 3-hydroxyacyl-CoA dehydrogenase (SCHAD), and completed by the ketoacyl-CoA thiolase activity, present in the mitochondrial membrane associated trifunctional protein. Note that the 3-hydroxyacyl-CoA dehydrogenase activity of SCHAD is not actually limited to short chain fatty acids, in fact SCHAD has a broad substrate specificity.